Pathway figure: Comment on evolutionary dynamics of cancer multidrug resistance in response to olaparib and photodynamic therapy
Paper: Comment on evolutionary dynamics of cancer multidrug resistance in response to olaparib and photodynamic therapy. Ainhoa Madariaga, et al. Transl Oncol. 2022 Jan;15(1):101249. PMC8529546, F1
Candidate Homo sapiens genes, from OCR of the figure and alias matching: TBCE, BRCA1, BRCA2, PARP1, COL11A2, PARP2, PARP3, PARP4, PARP6, PARP8, PARP9, PARP10, PARP11, PARP12, PARP14, PARP15, PARP16, TNKS, TNKS2, TIPARP, ABCB1, WDTC1, ATP8A2

Caption: Mechanisms of acquired PARP inhibitor resistance in ovarian cancer. 1. PARP enzymes are responsible for single strand break repairs in the DNA through base excision repair pathway. DNA double strand break repair is impared in homologous recombination deficient (HRD) cells. The HRD cancer cells are sensitive to PARP inhibition, and vulnerable to death given the synthetic lethality effect of blocking PARP. 2. Acquired resistance to PARP inhibition is represented by: 2A. DNA end protection loss and/or replication fork restoration, which may occur due to loss of nucleases recruitment and fork reversal degradation. 2B Homologous recombination restoration, represented mainly by the acquired somatic mutations or epigenetic changes, restoring the function of homologous recombination proteins. 2C. Drug-target mechanisms, including diminishment of trapping of PARP and increase of the drug efflux. The former is secondary to the overexpression of the ABCB1 trans-membranal drug efflux pump. The PARP inhibitor is diffused into the cell, without the need of any mediator. The ABCB1 pump is overexpressed in the cell membrane, increasing the efflux of the PARP inhibitor, and reducing the intracellular PARP inhibitor concentration.
